Silybin
Gallus gallus, Comparative Toxicogenomics Database, MeSH D000077385

Effects on cell and tissue processes:
- Paclitaxel promotes the reaction [Silybin results in increased negative regulation of angiogenesis], in Chick Embryo, Chorioallantoic Membrane (PMID 34000264)
- Silybin promotes the reaction [Paclitaxel results in increased negative regulation of angiogenesis], in Chick Embryo, Chorioallantoic Membrane (PMID 34000264)
- Silybin results in increased negative regulation of angiogenesis, in Chick Embryo, Chorioallantoic Membrane (PMID 34000264)
